# CDCA8
Organism: Homo sapiens
Identifier: Q53HL2
Protein name: Borealin

Regulation collected from pathway and interaction resources:
AURKB (Aurora kinase B) activates CDCA8 [HINT, HPRD, IntAct, Lit-BM-17, PhosphoPoint, PhosphoSite, RLIMS-P, SIGNOR, Wang, dbPTM, iPTMnet, phosphoELM; PMID 15249581, 17956729, 18243099, 18946085, 20430883, 20739936, 21554500, 35271311, 15260989, 17099693, 21051298, 17241471, 17483322, 28004745, 18691976]
TTK (Dual specificity protein kinase TTK) activates CDCA8 [ACSN, HPRD, PhosphoSite, SIGNOR, SPIKE, Wang, dbPTM, iPTMnet, phosphoELM; PMID 18243099, 19530738, 19228686, 18946085, 19007248]
CDK1 (Cyclin-dependent kinase 1) acts on CDCA8 [PhosphoSite, RLIMS-P; PMID 20803554, 22383538, 17241471]
NUSAP1 (Nucleolar and spindle-associated protein 1) activates CDCA8 [SPIKE; PMID 12963707]
TPX2 (Targeting protein for Xklp2) activates CDCA8 [SPIKE; PMID 12389033]
Signalling regulators without a cited paper, each activates CDCA8: CENPA, KIF20A, PEBP1 [Wang]
NFYA (Nuclear transcription factor Y subunit alpha) induces transcription of CDCA8 [ORegAnno, DoRothEA confidence D; PMID 26170459]
OLIG2 (Oligodendrocyte transcription factor 2) induces transcription of CDCA8 [Pavlidis2021; PMID 27165742]
TP53 (Cellular tumor antigen p53) induces transcription of CDCA8 [ARACNe-GTEx, HTRI, HTRIdb, DoRothEA confidence D; PMID 16980608]
hsa-miR-133a-3p targets the mRNA of CDCA8 [miRTarBase; PMID 34117764]
Phosphorylation at Thr88 by TTK [PhosphoSite, SIGNOR, dbPTM, phosphoELM; PMID 19530738, 18946085, 18243099]
Phosphorylation at Thr94 by TTK [PhosphoSite, SIGNOR, dbPTM, phosphoELM; PMID 19530738, 18243099]
Phosphorylation at Ser154 by AURKB [HPRD, PhosphoSite]
Phosphorylation at Ser165 by AURKB [HPRD, PhosphoSite, RLIMS-P, dbPTM; PMID 28004745, 15249581, 18691976]
Phosphorylation at Thr169 by TTK [HPRD, PhosphoSite, SIGNOR, dbPTM, phosphoELM; PMID 19530738, 18946085, 19007248, 18243099]
Phosphorylation at Ser219 by AURKB [HPRD, PhosphoSite, phosphoELM]; CDK1 [PhosphoSite]
Phosphorylation at Thr230 by TTK [PhosphoSite, SIGNOR, dbPTM, phosphoELM; PMID 19530738, 18946085, 18243099]
Phosphorylation at Ser238 by TTK [PhosphoSite]
Phosphorylation at Ser275 by AURKB [HPRD, PhosphoSite, RLIMS-P; PMID 17483322]
Phosphorylation at Thr278 by AURKB [PhosphoSite]
Binding partners, no direction known: BIRC5 [DIP, HINT, HPRD, IntAct, Lit-BM-17, SPIKE, Wang; PMID 20739936, 15249581, 15260989, 16291752, 16571674, 17099693, 17881355, 17956729, 18243099, 20430883, 32356865, 33961781, 21051298, 18946085, 26186194, 17145710]; CDCA8 [HINT, HPRD; PMID 15249581, 17881355, 19530738]; INCENP [HINT, HPRD, IntAct, Lit-BM-17, Wang; PMID 15249581, 16571674, 17956729, 20739936, 32356865, 16239925, 17099693, 18946085, 19951914]

Intercellular roles and location: intracellular
NetPath pathways: Thymic stromal lymphopoietin (TSLP)